Reaction: 2-hydroxy-5-methyl-cis,cis-muconic-semialdehyde formylhydrolase
KEGG reaction R05865

## Equation
2-Hydroxy-5-methyl-cis,cis-muconic semialdehyde + H2O <=> Formate + 2-Hydroxy-cis-hex-2,4-dienoate

## Compounds
* H2O (C00001, H2O)
* Formate (C00058, CH2O2)
* 2-Hydroxy-5-methyl-cis,cis-muconic semialdehyde (C06760, C7H8O4)
* 2-Hydroxy-cis-hex-2,4-dienoate (C11354, C6H8O3)

## Substrate-product pairs
* Formate / 2-Hydroxy-5-methyl-cis,cis-muconic semialdehyde (RC00272)
* 2-Hydroxy-5-methyl-cis,cis-muconic semialdehyde / 2-Hydroxy-cis-hex-2,4-dienoate (RC01485)

## Pathways
* Xylene degradation (map00622)
* Metabolic pathways (map01100)
* Microbial metabolism in diverse environments (map01120)
* Degradation of aromatic compounds (map01220)

## Modules
* Catechol meta-cleavage, catechol => acetyl-CoA / 4-methylcatechol => propanoyl-CoA (M00569)

## Enzymes
* 2-hydroxymuconate-6-semialdehyde hydrolase (EC 3.7.1.9)

## Orthologs
* 2-hydroxymuconate-semialdehyde hydrolase (dmpD, xylF, K10216)

## Comment
* Ref.1: J Biol Chem 1995 Mar 17;270(11):6403-411
